Organism: Arabidopsis thaliana
Source: GreenCells
Tissue: cotyledon

Markers from single-cell data (lncRNA) (1):
- STRG.14149

Cell type: Meristemoid mother cells, cotyledon
